Complex: bZIP transcription factor complex, BATF-CEBPE
Organism: Homo sapiens
Complex Portal accession: CPX-7010
Also called: CEBPE-BATF transcription factor complex
Assembly: Heterodimer

Transcription factor complex which binds to a specific DNA consensus sequence to regulate transcription. The DNA recognition sequence depends on the composition of the bZIP dimer with the complex either binding to the preferred region of one of the partners or to a novel bZIP cognate site.

Properties: Dimerization is mediated by the basic leucine-zipper (bZIP) 60-80 amino acid domain, consisting of a highly conserved DNA binding basic region and a more diversified leucine zipper dimerization region. The latter domain adopts an alpha helical structure where leucine, or leucine-like, side chains line up on the same side of the helix and interact with the alpha helix of the leucine zipper of the other family member to enable dimer formation. DNA binding specificity appears to be linked to low-affinity binding sites which guide transcription factors to their cognate target sites.

Gene Ontology: regulation of transcription by RNA polymerase II (GO:0006357); nucleus (GO:0005634); RNA polymerase II transcription regulatory region sequence-specific DNA binding (GO:0000977); DNA-binding transcription factor activity, RNA polymerase II-specific (GO:0000981); RNA polymerase II transcription regulator complex (GO:0090575)

Components:
- CEBPE (CCAAT/enhancer-binding protein epsilon, UniProt Q15744), 1 copy
- BATF (Basic leucine zipper transcriptional factor ATF-like, UniProt Q16520), 1 copy

Evidence: physical interaction evidence used in manual assertion (ECO:0000353); intact:EBI-26586572
References: PMID 28186491, PMID 23661758